Pathway figure: Schematic representations of NAD biosynthesis pathways and principles for the establishment of an antibiotic-free plasmid selection system based on complementation of host auxotrophy in the NAD de novo pathway
Paper: Novel Antibiotic-Free Plasmid Selection System Based on Complementation of Host Auxotrophy in the NAD De Novo Synthesis Pathway  . Wei-Ren Dong, et al. Appl Environ Microbiol. 2010 Apr;76(7):2295-2303. PMC2849241, F1

Caption: Schematic representations of NAD biosynthesis pathways and principles for the establishment of an antibiotic-free plasmid selection system based on complementation of host auxotrophy in the NAD de novo pathway. (A) NAD synthesis pathways in vertebrates and E. coli. The red arrows show the steps in vertebrates, the blue arrows show the steps in E. coli, and the black arrows show the common reactions. (B) A ΔQAPRTase E. coli strain was constructed, and E. coli was able to survive, even when the NAD de novo pathway was blocked, in a medium containing an NAD precursor. (C) ΔQAPRTase E. coli could not survive in media, such as M9 medium, that lacked an NAD precursor. (D) The ΔQAPRTase E. coli strain, which was auxotrophic in the NAD de novo pathway, could be complemented with the plasmid-borne selection gene.
